Ortholog: MarR family transcriptional regulator, 2-MHQ and catechol-resistance regulon repressor
KEGG ortholog K15973
Symbol: mhqR

## Functional classification
- KEGG Orthology (KO) > Brite Hierarchies > Protein families: genetic information processing > Transcription factors
- Transcription factors > Prokaryotic type > Helix-turn-helix > MarR family

## Genes in model organisms
- Bacillus subtilis subsp. subtilis 168: ykoM, mhqR

## Cross-references
- COG: COG1846

## References
- Towe S et al. The MarR-type repressor MhqR (YkvE) regulates multiple dioxygenases/glyoxalases and an azoreductase which confer resistance to 2-methylhydroquinone and catechol in Bacillus subtilis. Mol Microbiol 66:40-54 (2007) doi:10.1111/j.1365-2958.2007.05891.x
- Nguyen VD et al. Transcriptome and proteome analyses in response to 2-methylhydroquinone and 6-brom-2-vinyl-chroman-4-on reveal different degradation systems involved in the catabolism of aromatic compounds in Bacillus subtilis. Proteomics 7:1391-408 (2007) doi:10.1002/pmic.200700008
